Slc9a6 (MGI:MGI:2443511)
GO-CAM causal activity model. Organism: Mus musculus.

Annotated activities:
- Slc9a6 acts causally upstream of or within brain-derived neurotrophic factor receptor signaling pathway [mutant phenotype: PMID 24035762]
- Slc9a6 acts causally upstream of or within dendrite extension [sequence orthology: PMID 24035762]
- Slc9a6 acts causally upstream of or within synapse organization [mutant phenotype: PMID 24035762]
- Slc9a6 acts causally upstream of or within neuron projection morphogenesis [sequence orthology: PMID 24035762]
- Slc9a6 acts causally upstream of or within regulation of neurotrophin TRK receptor signaling pathway [mutant phenotype: PMID 24035762]
- Slc9a6 acts causally upstream of or within proton transmembrane transport [mutant phenotype: PMID 24035762]
- Slc9a6 acts causally upstream of or within axon extension [sequence orthology: PMID 24035762]
- Slc9a6 acts causally upstream of or within dendritic spine development [mutant phenotype: PMID 24035762]
Other statements:
- Slc9a6 (located in axon terminus) [direct assay: PMID 23303939]
- Slc9a6 (located in axonal spine) [direct assay: PMID 23303939]
- Slc9a6 (located in cytoplasmic vesicle) [direct assay: PMID 23303939]
- Slc9a6 (located in dendrite) [direct assay: PMID 23303939]
- Slc9a6 (located in early endosome) [direct assay: PMID 24035762]
- Slc9a6 (located in endosome) [direct assay: PMID 24035762]
- Slc9a6 (located in late endosome) [direct assay: PMID 24035762]
- Slc9a6 (located in mitochondrion (part of brain)) [high throughput direct assay: PMID 14651853]
- Slc9a6 (located in mitochondrion (part of heart)) [high throughput direct assay: PMID 14651853]
- Slc9a6 (located in mitochondrion (part of liver)) [high throughput direct assay: PMID 14651853]
- Slc9a6 (located in mitochondrion (part of metanephros)) [high throughput direct assay: PMID 14651853]
- Slc9a6 (located in plasma membrane) [direct assay: PMID 23303939]
- Slc9a6 (located in recycling endosome) [direct assay: PMID 23303939]
- Slc9a6 (located in synapse) [direct assay: PMID 24035762]